FLO10 (SGD:S000001810)
GO-CAM causal activity model. Organism: Saccharomyces cerevisiae S288C.

Annotated activities:
- FLO10 has D-mannose binding [sequence similarity: PMID 7502576]
- FLO10 acts in invasive growth in response to glucose limitation [mutant phenotype: PMID 19087208]
- FLO10 acts in filamentous growth of a population of unicellular organisms [mutant phenotype: PMID 11027318]
- FLO10 acts in flocculation [mutant phenotype: PMID 19087208]
Other statements:
- FLO10 (located in cell periphery) [high throughput direct assay: PMID 26928762]
- FLO10 (located in fungal-type cell wall) [sequence similarity: PMID 7502576]